Pathway figure: Schematic diagram shows the possible effect of xanthones on the apoptosis pathways
Paper: Xanthones from Mangosteen Extracts as Natural Chemopreventive Agents: Potential Anticancer Drugs. T. Shan, et al. Curr Mol Med. ;11(8):666-677. PMC3237908, F4
Candidate Homo sapiens genes, from OCR of the figure and alias matching: FADD, BAX, BID, ENDOG

Caption: Schematic diagram shows the possible effect of xanthones on the apoptosis pathways. Xanthones induce apoptosis occurrence, preferentially activate the mitochondrial pathway, support intracellular ATP decrease, cytochrome c/AIF release, caspase-9 and caspase-3 activation, endonuclease-G release. Furthermore, xanthones also influence cancer cells apoptosis via miR-143/ERK5/c-Myc pathway, NO inhibition, cell-cycle arrest, sarco-endoplasmic reticulum Ca2+-ATPase inhibition, and intracellular ROS accumulation.
